# uncharacterized protein
KEGG ortholog K09726

[Functional classification]
KEGG Orthology (KO) > Not Included in Pathway or Brite > Poorly characterized > Function unknown

[Cross-references]
COG: COG1817
